Type: chemical
Organism: Homo sapiens

Targets:
1. [this chemical] down-regulates PSMB5 by chemical inhibition. Other

Regulator: ixazomib citrate
Identifier: CHEBI:90939